MNXR174598: Mg2+-ATPase

Reaction: H(+) [side 1] + 16:0-18:3-PS [side 2] + ADP [side 1] + phosphate [side 1] = 16:0-18:3-PS [side 1] + ATP [side 1] + H2O [side 1]
Mass and charge balanced. Transport between compartments.
Compounds:
- H(+) (MNXM1; mnx:PROTON), H, charge 1, SMILES [H+]
- 16:0-18:3-PS (MNXM32508; chebi:191321), C40H71NO10P, charge -1, SMILES CC/C=C\C/C=C\C/C=C\CCCCCCCC(=O)O[C@H](COC(=O)CCCCCCCCCCCCCCC)COP(=O)([O-])OC[C@H]([NH3+])C(=O)[O-]
- ADP (MNXM40333; chebi:456216), C10H12N5O10P2, charge -3, SMILES NC1=NC=NC2=C1N=CN2[C@@H]1O[C@H](COP(=O)([O-])OP(=O)([O-])[O-])[C@@H](O)[C@H]1O
- phosphate (MNXM9; chebi:43474), HO4P, charge -2, SMILES [H]OP(=O)([O-])[O-]
- ATP (MNXM3; chebi:30616), C10H12N5O13P3, charge -4, SMILES NC1=NC=NC2=C1N=CN2[C@@H]1O[C@H](COP(=O)([O-])OP(=O)([O-])OP(=O)([O-])[O-])[C@@H](O)[C@H]1O
- H2O (WATER; mnx:WATER), H2O, charge 0, SMILES [H]O[H]
EC numbers: 3.6.3.1 (Transferred entry: 7.6.2.1)

The same reaction in each source database:
- ModelSEED rxn18271 (Mg2+-ATPase; 3.6.3.1-RXN.ce.metaexp.CPD-8334_CPD-8334; ATP phosphohydrolase (phospholipid-flipping); aminophospholipid-transporting ATPase; flippase; phospholipid-translocating ATPase): H2O [inside] + ATP [inside] + 1-16:0-2-18:3-phosphatidylserine [inside] = ADP [inside] + Phosphate [inside] + H+ [inside] + 1-16:0-2-18:3-phosphatidylserine [outside]
